# PAG1, phosphoprotein membrane anchor with glycosphingolipid microdomains 1 (Homo sapiens)

Lipid-related gene in the LIPID MAPS Proteome Database (LMP003456). Gene ID 55824. UniProt Q9NWQ8.

Synonyms: CBP; PAG
Alternate names: phosphoprotein associated with glycosphingolipid-enriched microdomains 1; Csk-binding protein; transmembrane phosphoprotein Cbp; transmembrane adapter protein PAG; transmembrane adaptor protein PAG; phosphoprotein associated with glycosphingolipid microdomains 1
Map Location: 8q21.13
Summary: The protein encoded by this gene is a type III transmembrane adaptor protein that binds to the tyrosine kinase csk protein. It is thought to be involved in the regulation of T cell activation. [provided by RefSeq, Jul 2008]
Function: Negatively regulates TCR (T-cell antigen receptor)- mediated signaling in T-cells and FCER1 (high affinity immunoglobulin epsilon receptor)-mediated signaling in mast cells. Promotes CSK activation and recruitment to lipid rafts, which results in LCK inhibition. Inhibits immunological synapse formation by preventing dynamic arrangement of lipid raft proteins. May be involved in cell adhesion signaling.
Function: Negatively regulates TCR (T-cell antigen receptor)- mediated signaling in T-cells and FCER1 (high affinity immunoglobulin epsilon receptor)-mediated signaling in mast cells. Promotes CSK activation and recruitment to lipid rafts, which results in LCK inhibition. Inhibits immunological synapse formation by preventing dynamic arrangement of lipid raft proteins. May be involved in cell adhesion signaling. {ECO:0000269 PubMed:10790433}.
Ptm: Palmitoylated.
Ptm: Palmitoylated. {ECO:0000269 PubMed:10790433}.
Ptm: Phosphorylated by FYN on Tyr-317 in resting T-cells; which promotes interaction with CSK. Dephosphorylated by PTPRC/CD45 upon TCR activation; which leads to CSK dissociation. May also be dephosphorylated by PTPN11. Hyperphosphorylated in mast cells upon FCER1 activation. Phosphorylated by LYN. {ECO
Ptm: Phosphorylated by FYN on Tyr-317 in resting T-cells; which promotes interaction with CSK. Dephosphorylated by PTPRC/CD45 upon TCR activation; which leads to CSK dissociation. May also be dephosphorylated by PTPN11. Hyperphosphorylated in mast cells upon FCER1 activation. Phosphorylated by LYN. {ECO:0000269 PubMed:10790433, ECO:0000269 PubMed:18070987, ECO:0000269 PubMed:19690332}.
Subcellular Location: Cell membrane {ECO
Subcellular Location: Cell membrane {ECO:0000269 PubMed:10790433, ECO:0000269 PubMed:18070987}; Single-pass type III membrane protein {ECO:0000269 PubMed:10790433, ECO:0000269 PubMed:18070987}. Note=Present in lipid rafts.
Subunit: Interacts with FYN. When phosphorylated, interacts with CSK. Interacts with SLC9A3R1/EBP50. In resting T-cells, part of a PAG1-SLC9A3R1-MSN complex which is disrupted upon TCR activation. Interacts with LYN on plasma membrane lipid rafts. Identified in a complex with LYN and STAT3. {ECO
Subunit: Interacts with FYN. When phosphorylated, interacts with CSK. Interacts with SLC9A3R1/EBP50. In resting T-cells, part of a PAG1-SLC9A3R1-MSN complex which is disrupted upon TCR activation. Interacts with LYN on plasma membrane lipid rafts. Identified in a complex with LYN and STAT3. {ECO:0000269 PubMed:10790433, ECO:0000269 PubMed:11684085, ECO:0000269 PubMed:18070987}.
Tissue Specificity: Ubiquitously expressed. Present in germinal center B-cells, plasma cells, T-cells, monocytes and platelets (at protein level). {ECO
Tissue Specificity: Ubiquitously expressed. Present in germinal center B-cells, plasma cells, T-cells, monocytes and platelets (at protein level). {ECO:0000269 PubMed:10790433, ECO:0000269 PubMed:16160011}.
Reactome pathways: Adaptive Immune System; Disease; GAB1 signalosome; Immune System; Phosphorylation of CD3 and TCR zeta chains; Signal Transduction; Signaling by EGFR; Signaling by EGFR in Cancer; TCR signaling
GO function: SH2 domain binding (IDA); SH3/SH2 adaptor activity (NAS)
GO process: T cell receptor signaling pathway (TAS); epidermal growth factor receptor signaling pathway (TAS); intracellular signal transduction (IDA); negative regulation of T cell activation (IEA); positive regulation of signal transduction (NAS); regulation of T cell activation (IDA); signal transduction (TAS)
GO component: integral component of membrane (IEA); membrane raft (IDA); plasma membrane (IDA)